Curated chemical-gene interactions, Comparative Toxicogenomics Database
Organism: Rattus norvegicus

The compound results in decreased expression of protein:
- Tlr4 (PMID 16651628)

Interactions in context:
- CD14 protein affects the reaction [the compound results in increased secretion of Nitric Oxide] (PMID 16651628)

Effects on cell and tissue processes:
- [beta-N-methylamino-L-alanine affects ganglioside biosynthetic process] which results in increased abundance of the compound, in CA2 Region, Hippocampal (PMID 27956354)
- [beta-N-methylamino-L-alanine affects ganglioside biosynthetic process] which results in increased abundance of the compound, in CA3 Region, Hippocampal (PMID 27956354)

Compound: ganglioside, GD1a (MeSH C021298)
